Reaction catalysed:
- (6aS,11aS)-2-dimethylallyl-3,6a,9-trihydroxypterocarpan + reduced [NADPH--hemoprotein reductase] + O2 = glyceollin II + oxidized [NADPH--hemoprotein reductase] + 2 H2O + H(+)
- (6aS,11aS)-2-dimethylallyl-3,6a,9-trihydroxypterocarpan + reduced [NADPH--hemoprotein reductase] + O2 = glyceollin III + oxidized [NADPH--hemoprotein reductase] + 2 H2O + H(+)
- (6aS,11aS)-4-dimethylallyl-3,6a,9-trihydroxypterocarpan + reduced [NADPH--hemoprotein reductase] + O2 = glyceollin I + oxidized [NADPH--hemoprotein reductase] + 2 H2O + H(+)
Rhea reactions: (6aS,11aS)-4-dimethylallyl-3,6a,9-trihydroxypterocarpan + reduced [NADPH--hemoprotein reductase] + O2 = glyceollin I + oxidized [NADPH--hemoprotein reductase] + 2 H2O + H(+) (RHEA:22844); (6aS,11aS)-2-dimethylallyl-3,6a,9-trihydroxypterocarpan + reduced [NADPH--hemoprotein reductase] + O2 = glyceollin II + oxidized [NADPH--hemoprotein reductase] + 2 H2O + H(+) (RHEA:26047); (6aS,11aS)-2-dimethylallyl-3,6a,9-trihydroxypterocarpan + reduced [NADPH--hemoprotein reductase] + O2 = glyceollin III + oxidized [NADPH--hemoprotein reductase] + 2 H2O + H(+) (RHEA:26051)

This is EC 1.14.14.135, glyceollin synthase.
Other names: dimethylallyl-3,6a,9-trihydroxypterocarpan cyclase
Class: Oxidoreductases (EC 1.-.-.-) > Acting on paired donors, with incorporation or reduction of molecular oxygen. The oxygen incorporated need not be derived from O2 (EC 1.14.-.-) > With reduced flavin or flavoprotein as one donor, and incorporation of one atom of oxygen (EC 1.14.14.-)
Comments:
- A cytochrome P450 (heme-thiolate) protein purified from soybean.
- Formerly EC 1.14.13.85.
